Protein complexes predicted from mass spectrometry experiments, hu.MAP 3.0, confidence level 6 of 6 (1 is the highest)
Organism: Homo sapiens

Complex 11758.1: EN1, SSU72
Complex 11759.1: SLIT1, HTR1B, GALNT3, NAPEPLD, SYNE2, CLEC4M, CD209, TMCC3, SNX13, RFNG
Complex 11760.1: HS3ST6, HS3ST2, HS3ST4
Complex 11761.1: PPP5C, RAB41, ELMOD3, CFHR5, FSCN3
Complex 11762.1: HYKK, SMS, LAGE3, NUP43, TP53RK, GON7, OSGEP, DDX4, TPRKB, AMMECR1
Complex 11763.1: SCHIP1, SCN5A, FGF13, ZFP64
Complex 11764.1: MPZL1, LIPF, LIPN, NOXRED1, SHARPIN
Complex 11765.1: GXYLT2, BST1, SLC24A3
Complex 11766.1: PSMB6, MDH2
Complex 11767.1: LY6D, MCOLN2, MCOLN3, ACY3, MCOLN1, OSGEPL1, KCNQ5, DAGLA
Complex 11768.1: CD19, IREB2, FASTK, PABPC5, APOBEC3B
Complex 11769.1: AAMP, AEN, ACE2
Complex 11770.1: PRSS37, AKAP1
Complex 11771.1: TRAF5, SFT2D2, XCL1, SPOPL, MYPN, HOMER1, SOX17, HOMER2, HOMER3
Complex 11772.1: HOXB3, ASIP, MIPEP, CDC42SE1
Complex 11773.1: TH, KDM3B, RELL1
Complex 11774.1: FOXN3, RFX1, FOXN2, RFX2, RFX3, LTO1, FOXJ1, TBC1D32, YAE1, AK3, FBXL3
Complex 11775.1: CRK, NR0B2
Complex 11776.1: TMEM154, TPCN2, FAABTP, TMEM175, OPA3, PCDHB1
Complex 11777.1: PHYH, PEX14, PEX5, NANOS1, FAM3D, AHSP
Complex 11778.1: IFNLR1, TMEM18, CHST5
Complex 11779.1: AIP, PRAMEF10, SYCN, PRAMEF17
Complex 11780.1: IFRD1, COMTD1
Complex 11781.1: WWP2, PRRG1, LDLRAD4, NEDD4, LAPTM5, ENTREP1, TMEM255A, RC3H1, TMEM92, STXBP4, HECW1, ILDR1, LDLRAD3, RNF168, ARRDC1, TMEM252, TMEM171, SUSD6, WBP2, ARRDC3, WBP1, ITCH, CYYR1, NEDD4L, MAGI1, FAIM2, PRRG4, WWP1, TMEM51, CUEDC1, WWOX, HECW2
Complex 11782.1: MAST3, PSG1, PSG4, PSG3, CELSR3, PSG8
Complex 11783.1: ACOT11, ACOT12
Complex 11784.1: ABLIM1, SH2D1B
Complex 11785.1: MDM2, SURF2, ZNF625
Complex 11786.1: SH3GLB2, SH3GLB1, GMPPB
Complex 11787.1: TPD52L2, GRIN3B, RARRES1, TPD52, GABPA, GABPB1, TPD52L1, TDRD7, GRIN3A, TPD52L3, C19orf44
Complex 11788.1: ADAM23, ADAM11, LGI1, IGFL3, ADAM22
Complex 11789.1: RAB38, SLC6A14
Complex 11790.1: PRSS37, LRP5, CHST9
Complex 11791.1: TKTL1, SCN1B, C6orf136, Q8NAP1, RNF126
Complex 11792.1: BOD1L2, MSL3, PPCDC, BOD1, FMN2
Complex 11793.1: HBE1, HBG1, CPEB4
Complex 11794.1: GAPDHS, EPHB6, FKBP5, ULK3
Complex 11795.1: BCL10, GNAT1, ARL5B, FNDC11, MALT1, ARL5A
Complex 11796.1: NUDT6, HSPE1, BOLA3, FAHD2B, FAHD2A
Complex 11798.1: F9, FERMT2
